Terpenoid backbone biosynthesis in Yarrowia lipolytica
Subsystem of iYali, a genome-scale metabolic model of Yarrowia lipolytica. It holds 32 reactions and 12 genes.

reaction | equation | compartment | EC | gene rule | PMID
CAAX farnesyltransferase | 4-hydroxybenzoate + nonaprenyl diphosphate ⇌ diphosphate + 2 H+ + nonaprenyl 4-hydroxybenzoate | cytoplasm | 2.5.1.58 | YALI0D14762g and YALI0B16126g | 1763050
cis-prenyltransferase step 01 | farnesyl diphosphate + isopentenyl diphosphate → diphosphate + geranylgeranyl diphosphate | lipid particle | 2.5.1.87 | YALI0C18799g or YALI0D17556g | 12702274
cis-prenyltransferase step 02 | geranylgeranyl diphosphate + isopentenyl diphosphate → diphosphate + pentaprenyl diphosphate | lipid particle | 2.5.1.87 | YALI0C18799g or YALI0D17556g | 12702274
cis-prenyltransferase step 03 | isopentenyl diphosphate + pentaprenyl diphosphate → diphosphate + hexaprenyl diphosphate | lipid particle | 2.5.1.87 | YALI0C18799g or YALI0D17556g | 12702274
cis-prenyltransferase step 04 | hexaprenyl diphosphate + isopentenyl diphosphate → diphosphate + heptaprenyl diphosphate | lipid particle | 2.5.1.87 | YALI0C18799g or YALI0D17556g | 12702274
cis-prenyltransferase step 05 | heptaprenyl diphosphate + isopentenyl diphosphate → diphosphate + octaprenyl diphosphate | lipid particle | 2.5.1.87 | YALI0C18799g or YALI0D17556g | 12702274
cis-prenyltransferase step 06 | isopentenyl diphosphate + octaprenyl diphosphate → diphosphate + nonaprenyl diphosphate | lipid particle | 2.5.1.87 | YALI0C18799g or YALI0D17556g | 12702274
cis-prenyltransferase step 07 | isopentenyl diphosphate + nonaprenyl diphosphate → decaprenyl diphosphate + diphosphate | lipid particle | 2.5.1.87 | YALI0C18799g or YALI0D17556g | 12702274
cis-prenyltransferase step 08 | decaprenyl diphosphate + isopentenyl diphosphate → diphosphate + undecaprenyl diphosphate | lipid particle | 2.5.1.87 | YALI0C18799g or YALI0D17556g | 12702274
cis-prenyltransferase step 09 | isopentenyl diphosphate + undecaprenyl diphosphate → diphosphate + dodecaprenyl diphosphate | lipid particle | 2.5.1.87 | YALI0C18799g or YALI0D17556g | 12702274
cis-prenyltransferase step 10 | dodecaprenyl diphosphate + isopentenyl diphosphate → diphosphate + tridecaprenyl diphosphate | lipid particle | 2.5.1.87 | YALI0C18799g or YALI0D17556g | 12702274
cis-prenyltransferase step 11 | isopentenyl diphosphate + tridecaprenyl diphosphate → diphosphate + tetradecaprenyl diphosphate | lipid particle | 2.5.1.87 | YALI0C18799g or YALI0D17556g | 12702274
cis-prenyltransferase step 12 | isopentenyl diphosphate + tetradecaprenyl diphosphate → diphosphate + pentadecaprenyl diphosphate | lipid particle | 2.5.1.87 | YALI0C18799g or YALI0D17556g | 12702274
cis-prenyltransferase step 13 | isopentenyl diphosphate + pentadecaprenyl diphosphate → diphosphate + hexadecaprenyl diphosphate | lipid particle | 2.5.1.87 | YALI0C18799g or YALI0D17556g | 12702274
cis-prenyltransferase step 14 | hexadecaprenyl diphosphate + isopentenyl diphosphate ⇌ diphosphate + heptadecaprenyl diphosphate | lipid particle | 2.5.1.87 | YALI0C18799g or YALI0D17556g | 12702274
cis-prenyltransferase step 15 | heptadecaprenyl diphosphate + isopentenyl diphosphate ⇌ diphosphate + octadecaprenyl diphosphate | lipid particle | 2.5.1.87 | YALI0C18799g or YALI0D17556g | 12702274
cis-prenyltransferase step 16 | isopentenyl diphosphate + octadecaprenyl diphosphate → diphosphate + nonadecaprenyl diphosphate | lipid particle | 2.5.1.87 | YALI0C18799g or YALI0D17556g | 12702274
cis-prenyltransferase step 17 | isopentenyl diphosphate + nonadecaprenyl diphosphate → diphosphate + icosaprenyl diphosphate | lipid particle | 2.5.1.87 | YALI0C18799g or YALI0D17556g | 12702274
cis-prenyltransferase step 18 | icosaprenyl diphosphate + isopentenyl diphosphate → diphosphate + henicosaprenyl diphosphate | lipid particle | 2.5.1.87 | YALI0C18799g or YALI0D17556g | 12702274
cis-prenyltransferase step 19 | henicosaprenyl diphosphate + isopentenyl diphosphate → diphosphate + docosaprenyl diphosphate | lipid particle | 2.5.1.87 | YALI0C18799g or YALI0D17556g | 12702274
hydroxymethylglutaryl CoA reductase | 3-hydroxy-3-methylglutaryl-CoA + 2 H+ + 2 NADPH → (R)-mevalonate + CoA + 2 NADP(+) | cytoplasm | 1.1.1.34 | YALI0E04807g | -
mevalonate kinase (atp) | (R)-mevalonate + ATP → (R)-5-phosphomevalonic acid + ADP + H+ | cytoplasm | 2.7.1.36 | YALI0B16038g | -
phosphomevalonate kinase | (R)-5-phosphomevalonic acid + ATP → (R)-5-diphosphomevalonic acid + ADP | cytoplasm | 2.7.4.2 | YALI0E06193g | -
mevalonate pyrophoshate decarboxylase | (R)-5-diphosphomevalonic acid + ATP → ADP + CO2 + isopentenyl diphosphate + phosphate | cytoplasm | 4.1.1.33 | YALI0F05632g | -
dimethylallyltranstransferase | isopentenyl diphosphate + prenyl diphosphate → diphosphate + geranyl diphosphate | cytoplasm | 2.5.1.1, 2.5.1.10 | YALI0E05753g | -
geranyltranstransferase | geranyl diphosphate + isopentenyl diphosphate → farnesyl diphosphate + diphosphate | cytoplasm | 2.5.1.1, 2.5.1.10 | YALI0E05753g | -
farnesyltranstransferase | farnesyl diphosphate + isopentenyl diphosphate → geranylgeranyl diphosphate + diphosphate | cytoplasm | 2.5.1.-, 2.5.1.1, 2.5.1.10, 2.5.1.29 | YALI0D17050g | 7665600
isopentenyl-diphosphate D-isomerase | isopentenyl diphosphate ⇌ prenyl diphosphate | cytoplasm | 5.3.3.2 | YALI0F04015g | -
mevalonate kinase (ctp) | (R)-mevalonate + CTP → (R)-5-phosphomevalonic acid + CDP + H+ | cytoplasm | 2.7.1.36 | YALI0B16038g | -
mevalonate kinase (gtp) | (R)-mevalonate + GTP → (R)-5-phosphomevalonic acid + GDP + H+ | cytoplasm | 2.7.1.36 | YALI0B16038g | -
mevalonate kinase (UTP) | (R)-mevalonate + UTP → (R)-5-phosphomevalonic acid + H+ + UDP | cytoplasm | 2.7.1.36 | YALI0B16038g | -
trans-pentaprenyltranstransferase | isopentenyl diphosphate + pentaprenyl diphosphate → diphosphate + hexaprenyl diphosphate | mitochondrion | 2.5.1.- | YALI0C18755g | 2198286